Snx2: innate immunity interactions
Curated in InnateDB. Organism: Mus musculus.

- Eed interacts with Snx2 (physical association). coimmunoprecipitation, stem cell, embryo, PMID 24457600; affinity chromatography technology, PMID 24457600